Organism: Vibrio cholerae serotype O1 (strain ATCC 39315 / El Tor Inaba N16961)

Member: D-alanine--D-alanine ligase, gene ddl (VC_A0572), UniProt Q9KM17, EC 6.3.2.4
  2 D-alanine + ATP = D-alanyl-D-alanine + ADP + phosphate + H(+) [RHEA:11224]
  Cofactors: Mg(2+), Mn(2+)
  Location: Cytoplasm
  Function: Cell wall formation.
  Evidence for the pathway: by sequence model
Member: Phospho-N-acetylmuramoyl-pentapeptide-transferase, gene mraY (VC_2404), UniProt Q9KPG4, EC 2.7.8.13
  UDP-N-acetyl-alpha-D-muramoyl-L-alanyl-gamma-D-glutamyl-meso-2,6-diaminopimeloyl-D-alanyl-D-alanine + di-trans,octa-cis-undecaprenyl phosphate = di-trans,octa-cis-undecaprenyl diphospho-N-acetyl-alpha-D-muramoyl-L-alanyl-D-glutamyl-meso-2,6-diaminopimeloyl-D-alanyl-D-alanine + UMP [RHEA:28386]
  Cofactors: Mg(2+)
  Location: Cell inner membrane; Multi-pass membrane protein
  Function: Catalyzes the initial step of the lipid cycle reactions in the biosynthesis of the cell wall peptidoglycan: transfers peptidoglycan precursor phospho-MurNAc-pentapeptide from UDP-MurNAc-pentapeptide onto the lipid carrier undecaprenyl phosphate, yielding undecaprenyl-pyrophosphoryl-MurNAc-pentapeptide, known as lipid I.
  Evidence for the pathway: by sequence model
Member: Penicillin-binding protein 1A, gene mrcA (VC_2635), UniProt Q9KNU5, EC 2.4.99.28, 3.4.16.4
  [GlcNAc-(1->4)-Mur2Ac(oyl-L-Ala-gamma-D-Glu-L-Lys-D-Ala-D-Ala)](n)-di-trans,octa-cis-undecaprenyl diphosphate + beta-D-GlcNAc-(1->4)-Mur2Ac(oyl-L-Ala-gamma-D-Glu-L-Lys-D-Ala-D-Ala)-di-trans,octa-cis-undecaprenyl diphosphate = [GlcNAc-(1->4)-Mur2Ac(oyl-L-Ala-gamma-D-Glu-L-Lys-D-Ala-D-Ala)](n+1)-di-trans,octa-cis-undecaprenyl diphosphate + di-trans,octa-cis-undecaprenyl diphosphate + H(+) [RHEA:23708]
  Preferential cleavage: (Ac)2-L-Lys-D-Ala-|-D-Ala. Also transpeptidation of peptidyl-alanyl moieties that are N-acyl substituents of D-alanine.
  Location: Cell inner membrane; Single-pass type II membrane protein
Member: Penicillin-binding protein 1B, gene mrcB (VC_0602), UniProt Q9KUC0, EC 2.4.99.28, 3.4.16.4
  [GlcNAc-(1->4)-Mur2Ac(oyl-L-Ala-gamma-D-Glu-L-Lys-D-Ala-D-Ala)](n)-di-trans,octa-cis-undecaprenyl diphosphate + beta-D-GlcNAc-(1->4)-Mur2Ac(oyl-L-Ala-gamma-D-Glu-L-Lys-D-Ala-D-Ala)-di-trans,octa-cis-undecaprenyl diphosphate = [GlcNAc-(1->4)-Mur2Ac(oyl-L-Ala-gamma-D-Glu-L-Lys-D-Ala-D-Ala)](n+1)-di-trans,octa-cis-undecaprenyl diphosphate + di-trans,octa-cis-undecaprenyl diphosphate + H(+) [RHEA:23708]
  Preferential cleavage: (Ac)2-L-Lys-D-Ala-|-D-Ala. Also transpeptidation of peptidyl-alanyl moieties that are N-acyl substituents of D-alanine.
  Location: Cell inner membrane; Single-pass type II membrane protein
  Function: Cell wall formation. Synthesis of cross-linked peptidoglycan from the lipid intermediates. The enzyme has a penicillin-insensitive transglycosylase N-terminal domain (formation of linear glycan strands) and a penicillin-sensitive transpeptidase C-terminal domain (cross-linking of the peptide subunits) (By similarity).
Member: UDP-N-acetylglucosamine 1-carboxyvinyltransferase, gene murA (VC_2514), UniProt Q9KP62, EC 2.5.1.7
  phosphoenolpyruvate + UDP-N-acetyl-alpha-D-glucosamine = UDP-N-acetyl-3-O-(1-carboxyvinyl)-alpha-D-glucosamine + phosphate [RHEA:18681]
  Location: Cytoplasm
  Evidence for the pathway: by sequence model
Member: UDP-N-acetylenolpyruvoylglucosamine reductase, gene murB (VC_0318), UniProt Q9KV40, EC 1.3.1.98
  UDP-N-acetyl-alpha-D-muramate + NADP(+) = UDP-N-acetyl-3-O-(1-carboxyvinyl)-alpha-D-glucosamine + NADPH + H(+) [RHEA:12248]
  Cofactors: FAD
  Location: Cytoplasm
  Evidence for the pathway: by sequence model
Member: UDP-N-acetylmuramate--L-alanine ligase, gene murC (VC_2400), UniProt Q9KPG8, EC 6.3.2.8
  UDP-N-acetyl-alpha-D-muramate + L-alanine + ATP = UDP-N-acetyl-alpha-D-muramoyl-L-alanine + ADP + phosphate + H(+) [RHEA:23372]
  Location: Cytoplasm
  Function: Cell wall formation.
  Evidence for the pathway: by sequence model
Member: UDP-N-acetylmuramoylalanine--D-glutamate ligase, gene murD (VC_2403), UniProt Q9KPG5, EC 6.3.2.9
  UDP-N-acetyl-alpha-D-muramoyl-L-alanine + D-glutamate + ATP = UDP-N-acetyl-alpha-D-muramoyl-L-alanyl-D-glutamate + ADP + phosphate + H(+) [RHEA:16429]
  Location: Cytoplasm
  Evidence for the pathway: by sequence model
Member: UDP-N-acetylmuramoyl-L-alanyl-D-glutamate--2,6-diaminopimelate ligase, gene murE (VC_2406), UniProt Q9X6N4, EC 6.3.2.13
  UDP-N-acetyl-alpha-D-muramoyl-L-alanyl-D-glutamate + meso-2,6-diaminopimelate + ATP = UDP-N-acetyl-alpha-D-muramoyl-L-alanyl-gamma-D-glutamyl-meso-2,6-diaminopimelate + ADP + phosphate + H(+) [RHEA:23676]
  Cofactors: Mg(2+)
  Location: Cytoplasm
  Evidence for the pathway: by sequence model
Member: UDP-N-acetylglucosamine--N-acetylmuramyl-(pentapeptide) pyrophosphoryl-undecaprenol N-acetylglucosamine transferase, gene murG (VC_2401), UniProt Q9KPG7, EC 2.4.1.227
  di-trans,octa-cis-undecaprenyl diphospho-N-acetyl-alpha-D-muramoyl-L-alanyl-D-glutamyl-meso-2,6-diaminopimeloyl-D-alanyl-D-alanine + UDP-N-acetyl-alpha-D-glucosamine = di-trans,octa-cis-undecaprenyl diphospho-[N-acetyl-alpha-D-glucosaminyl-(1->4)]-N-acetyl-alpha-D-muramoyl-L-alanyl-D-glutamyl-meso-2,6-diaminopimeloyl-D-alanyl-D-alanine + UDP + H(+) [RHEA:31227]
  Location: Cell inner membrane; Peripheral membrane protein; Cytoplasmic side
  Evidence for the pathway: by sequence model
Member: Glutamate racemase, gene murI (VC_0158), UniProt Q9KVI7, EC 5.1.1.3
  L-glutamate = D-glutamate [RHEA:12813]
  Function: Provides the (R)-glutamate required for cell wall biosynthesis.
  Evidence for the pathway: by sequence model
Member: Probable lipid II flippase MurJ, gene murJ (VC_0680), UniProt O34238
  Location: Cell inner membrane; Multi-pass membrane protein
  Function: Involved in peptidoglycan biosynthesis. Transports lipid-linked peptidoglycan precursors from the inner to the outer leaflet of the cytoplasmic membrane.
  Evidence for the pathway: by sequence model

Pathway: peptidoglycan biosynthesis (cell wall biogenesis) in Vibrio cholerae serotype O1 (strain ATCC 39315 / El Tor Inaba N16961).
